Compound: (9Z)-(7S,8S)-Dihydroxyoctadecenoic acid
KEGG compound C07355
Also called: (Z)-(7S,8S)-Dihydroxyoctadeca-9-enoic acid; (Z)-(7S,8S)-Dihydroxyoctadeca-9-enoate

Properties:
Formula: C18H34O4
Exact mass: 314.2457
Mol weight: 314.4602

Classification:
Lipids > FA  Fatty acyls > FA01 Fatty Acids and Conjugates > FA0105 Hydroxy fatty acids
Lipids > FA  Fatty acyls > FA02 Octadecanoids > FA0200 Other Octadecanoids

Cross-references:
PubChem: 9560
ChEBI: 448
LIPIDMAPS: LMFA01050451 LMFA02000225
3DMET: B02119
NIKKAJI: J2.765.043K
